EC 4.2.2.2: pectate lyase (BRENDA) (part 8 of 9)
Reaction: Eliminative cleavage of (1->4)-alpha-D-galacturonan to give oligosaccharides with 4-deoxy-alpha-D-galact-4-enuronosyl groups at their non-reducing ends

Protein in Debaryomyces nepalensis: studied in [Gummadi 2006, Gummadi 2008]
Natural substrates and products in Debaryomyces nepalensis: optimization of chemical and physical parameters affecting the activity of pectate lyase [Gummadi 2006]
Substrates and products in Debaryomyces nepalensis: polygalacturonic acid -> ? [Gummadi 2008]
pH optimum in Debaryomyces nepalensis: 7.5 [Gummadi 2006]; 7.5 (assay at) [Gummadi 2008]
Temperature optimum in Debaryomyces nepalensis: 32 °C [Gummadi 2006]
Application in Debaryomyces nepalensis: biotechnology (parameters for maximum production of PGL by yeast strain Debaryomyces nepalensis in bioreactor are determined: optimal levels of pH, aeration and agitation rate is found to be 7.0, 300 rpm and 1 vvm, respectively. Combined feeding of inducer (lemon peel) and carbon source (galactose) at 12 h is the best strategy for enhanced production of PGL. The production is increased by 1.8fold and productivity 1.4fold for PGL when compared to batch culture) [Gummadi 2008]
Names used in Debaryomyces nepalensis: pectate lyase [Gummadi 2008]

Protein in Arabidopsis thaliana: L. Heynh. ecotype Columbia [Palusa 2007]
Natural substrates and products in Arabidopsis thaliana: in the completed genome of Arabidopsis, there are 26 genes that encode pectate lyase-like proteins. The stability of transcripts of PLLs varies considerably among different genes. Complex regulation of expression of PLLs and involvement of PLLs in some of the hormonal and stress responses. several PLLs are expressed highly in pollen, suggesting a role for these in pollen development and/or function [Palusa 2007]
Source tissue in Arabidopsis thaliana: flower [Palusa 2007]; analysis of the expression pattern of all AtPLLs in different organs, at different stages of seedling development and in response to various hormones and stresses. The expression of PLLs varies considerably in different organs, with no expression of some PLLs in vegetative organs [Palusa 2007]; pollen (several PLLs are expressed highly in pollen, suggesting a role for these in pollen development and/or function) [Palusa 2007]; seedling (analysis of expression of all PLL genes in seedlings treated with hormones, abiotic stresses and elicitors of defense responses reveals significant changes in the expression of some PLLs without affecting the other PLLs) [Palusa 2007]
Names used in Arabidopsis thaliana: AtPLL [Palusa 2007]

Protein in Clostridium cellulovorans: studied in [Payasi 2009]
Substrates and products in Clostridium cellulovorans: pectin -> ? [Payasi 2009]; polygalacturonate -> unsaturated oligogalacturonides (pectate lyase cleaves the alpha-1,4 glycosidic bonds of polygalacturonate via a beta-elimination reaction) [Payasi 2009]
Molecular weight in Clostridium cellulovorans: 42000 Da (SDS-PAGE) [Payasi 2009]
pH optimum in Clostridium cellulovorans: 8 [Payasi 2009]
Temperature optimum in Clostridium cellulovorans: 50 °C [Payasi 2009]
Names used in Clostridium cellulovorans: PelA [Payasi 2009]

Protein in Pseudomonas fluorescens: studied in [Payasi 2009]
Substrates and products in Pseudomonas fluorescens: pectin -> ? [Payasi 2009]; polygalacturonate -> unsaturated oligogalacturonides (pectate lyase cleaves the alpha-1,4 glycosidic bonds of polygalacturonate via a beta-elimination reaction) [Payasi 2009]
Metals and ions in Pseudomonas fluorescens: Ca2+ (optimum Ca2+ concentration at 0.5 mM) [Payasi 2009]
pI in Pseudomonas fluorescens: 6.7 (minor pI, isoelectric focusing) [Payasi 2009]; 10 (major pI, isoelectric focusing) [Payasi 2009]
Names used in Pseudomonas fluorescens: PelA [Payasi 2009]

Protein in Globodera mexicana: gene pel-2 [Geric Stare 2011]
Function in Globodera mexicana: evolution (pectate lyase 2 sequence analysis and evolutionary analysis, overview) [Geric Stare 2011]; physiological function (pectate lyase 2 degrades the unesterified polygalacturonate pectate of the host cell wall) [Geric Stare 2011]
Localisation in Globodera mexicana: extracellular (the enzyme is secreted and injected into the host plant) [Geric Stare 2011]
Cloning in Globodera mexicana: gene pel-2, DNA and amino acid sequence determination and analysis, sequence comparisons and phylogenetic analysis [Geric Stare 2011]
Names used in Globodera mexicana: pectate lyase 2 [Geric Stare 2011]; pel-2 [Geric Stare 2011]

Protein in Globodera pallida: pel2 (C8CMI5) (gene pel-2) [Geric Stare 2011]
Function in Globodera pallida: evolution (pectate lyase 2 sequence analysis and evolutionary analysis, overview) [Geric Stare 2011]; physiological function (pectate lyase 2 degrades the unesterified polygalacturonate pectate of the host cell wall) [Geric Stare 2011]
Localisation in Globodera pallida: extracellular (the enzyme is secreted and injected into the host plant) [Geric Stare 2011]
Cloning in Globodera pallida: gene pel-2, DNA and amino acid sequence determination and analysis, sequence comparisons and phylogenetic analysis [Geric Stare 2011]
Names used in Globodera pallida: pectate lyase 2 [Geric Stare 2011]; pel-2 [Geric Stare 2011]

Protein in Globodera tabacum: pel2 (C8CML7) (subsp. tabacum, gene pel-2) [Geric Stare 2011]
Function in Globodera tabacum: evolution (pectate lyase 2 sequence analysis and evolutionary analysis, overview) [Geric Stare 2011]; physiological function (pectate lyase 2 degrades the unesterified polygalacturonate pectate of the host cell wall) [Geric Stare 2011]
Localisation in Globodera tabacum: extracellular (the enzyme is secreted and injected into the host plant) [Geric Stare 2011]
Cloning in Globodera tabacum: gene pel-2, DNA and amino acid sequence determination and analysis, sequence comparisons and phylogenetic analysis [Geric Stare 2011]
Names used in Globodera tabacum: pectate lyase 2 [Geric Stare 2011]; pel-2 [Geric Stare 2011]

Protein in Acetivibrio thermocellus: Cthe_2179 (A3DHF2) [Chakraborty 2015]
Metals and ions in Acetivibrio thermocellus: Ca2+ (presence of Ca2+ increases thermostability) [Chakraborty 2015]
Thermal stability in Acetivibrio thermocellus: 74 °C (melting temperature) [Chakraborty 2015]; 86 °C (melting temperature, presence of 0.6 mM Ca2+) [Chakraborty 2015]
Crystal structure in Acetivibrio thermocellus: molecular modeling of structure. The substrate binding cleft is formed by the amino acid residues from loops and beta-sheet. The structure is quite stable and compact. Residues Asp151, Arg209, Asn234, Arg236, Tyr271 and Ser272 are the key residues involved during catalysis. Among them Arg209 is responsible for proton abstraction during beta-elimination [Chakraborty 2015]
Names used in Acetivibrio thermocellus: Cthe_2179 (locus name) [Chakraborty 2015]; PL1B [Chakraborty 2015]

Protein in Bacillus sp. (in: Bacteria) RK9: RK9 [Kelly 1978]
Natural substrates and products in Bacillus sp. (in: Bacteria) RK9: constitutive enzyme [Kelly 1978]
Substrates and products in Bacillus sp. (in: Bacteria) RK9: pectic acid -> oligouronides of heterogeneous size (acid soluble) [Kelly 1978]; pectic acid amide -> ? (about 15% of activity with acid soluble pectic acid) [Kelly 1978]; pectin -> ? (at about 12% of the activity with acid soluble pectic acid) [Kelly 1978]; polygalacturonic acid -> unsaturated oligogalacturonate (random attack) [Kelly 1978]

Protein in Dickeya chrysanthemi EC16: EC16 [Barras 1987, Doan 2000, Thomas 2002, Dehdashti 2003, Hurlbert 2000]
Natural substrates and products in Dickeya chrysanthemi EC16: pectate lyase A is a virulence factor for soft rot diseases in plants [Doan 2000]; pectate lyase A is a virulence factor secreted by the plant pathogenic bacterium Erwinia chrysanthemi [Thomas 2002]; colonization of plant tissues by the phytopathogen Erwinia chrysanthemi E16 is aided by the activities of the pectate lyase isoenzymes, which depolymerize the polygalacturonic acid component of the plant cell walls [Hurlbert 2000]
Substrates and products in Dickeya chrysanthemi EC16: pectate lyase E is most effective in causing maceration and inducing electrolyte loss and cell death in potato tuber tissue [Barras 1987]; pectate -> ? [Thomas 2002]

Protein in Bacillus sp. (in: Bacteria) TS 47: TS 47 [Nakaniwa 2003, Takao 2000]; studied in [Payasi 2009]
Substrates and products in Bacillus sp. (in: Bacteria) TS 47: pectin -> ? [Takao 2000, Payasi 2009]; polygalacturonic acid -> unsaturated galacturonate [Takao 2000]; protopectin -> pectin + ? [Takao 2000]; polygalacturonate -> unsaturated oligogalacturonides (pectate lyase cleaves the alpha-1,4 glycosidic bonds of polygalacturonate via a beta-elimination reaction) [Payasi 2009]

Protein in Lachnospira multipara: studied in [Paggi 2005]
Inhibitors (-) in Lachnospira multipara: acetic acid (at 50 mM and above) [Paggi 2005]; Butyric acid (at 200 mM and above) [Paggi 2005]; ethylene glycol (at 50 mM and above) [Paggi 2005]; Lactic acid (at 50 mM and above) [Paggi 2005]; propionic acid (at 50 mM and above) [Paggi 2005]

Protein in Bacillus sp. (in: Bacteria) N16-5: pelA (D0VP31) [Li 2010]; studied in [Zheng 2012]
Substrates and products in Bacillus sp. (in: Bacteria) N16-5: citrus pectin -> ? (PelA shows 25% relative activity on citrus pectin compared to polygalacturonate) [Li 2010]; PelA does not show any activity on mannan, CMC, xylan, glucan, or soluble starch [Li 2010]; polygalacturonate -> unsaturated 4,5-digalacturonate + unsaturated 4,5-trigalacturonate + ? (the enzyme is specific toward alpha-1,4-galacturonic acid linkages of galactopolysaccharides; product: main products) [Li 2010]; trigalacturonate -> ? (enzyme and substrate-binding structures, overview) [Zheng 2012]

Protein in Bacillus subtilis 168: studied in [Payasi 2009]; pel (P39116) (gene pel168) [Zhang 2013]; pel (P39116) [Wang 2018, Ali 2015]
Substrates and products in Bacillus subtilis 168: pectin -> ? [Payasi 2009]; polygalacturonate -> unsaturated oligogalacturonides (pectate lyase cleaves the alpha-1,4 glycosidic bonds of polygalacturonate via a beta-elimination reaction) [Payasi 2009]; polygalacturonate -> unsaturated oligogalacturonides [Wang 2018]

Protein in Pseudomonas viridiflava: studied in [Payasi 2009]
Substrates and products in Pseudomonas viridiflava: pectin -> ? [Payasi 2009]; polygalacturonate -> unsaturated oligogalacturonides (pectate lyase cleaves the alpha-1,4 glycosidic bonds of polygalacturonate via a beta-elimination reaction) [Payasi 2009]
Metals and ions in Pseudomonas viridiflava: Ca2+ (optimum concentration at 0.5 mM) [Payasi 2009]
pI in Pseudomonas viridiflava: 9.7 (isoelectric focusing) [Payasi 2009]
Names used in Pseudomonas viridiflava: Pel [Payasi 2009]

Protein in Colletotrichum coccodes: gene pelA [Ben-Daniel 2012]
Function in Colletotrichum coccodes: malfunction (construction of CcpelA gene-disrupted mutants, the mutants show reduced aggressiveness towards tomato fruits and impaired pectate lyase secretion and extracellular activity, while overexpression of CcpelA in the Si-60 isolate increases its aggressiveness and PL secretion, overview) [Ben-Daniel 2012]; physiological function (role of secreted pectate lyase, a cell wall-degrading enzyme, in the aggressiveness of Colletotrichum coccodes, overview) [Ben-Daniel 2012]
Localisation in Colletotrichum coccodes: extracellular (the enzyme is secreted) [Ben-Daniel 2012]
Variants in Colletotrichum coccodes: construction of CcpelA gene-disrupted mutants, the mutants show reduced aggressiveness towards tomato fruits and impaired pectate lyase secretion and extracellular activity [Ben-Daniel 2012]
Cloning in Colletotrichum coccodes: gene pelA from isolate US-41, DNA and amino acid sequence determinationand analysis, expression and promoter analysis, overexpression of CcpelA in Si-60 under the regulation of the promoter Pgpd. The CcpelA promoter of US-41, but not Si-60, contains a putative AreA-binding motif, GATA box. Point mutation in the Si-60 GATA box might prevent positive regulation of CcpelA by the AreA transcription factor, leading to slower gene expression and delayed CcPelA secretion [Ben-Daniel 2012]

Protein in Xanthomonas campestris ACCC 10048: studied in [Yuan 2012a]
Substrates and products in Xanthomonas campestris ACCC 10048: citrus pectin P9311 -> ? [Yuan 2012a]; citrus pectin P9436 -> ? [Yuan 2012a]; citrus pectin P9561 -> ? [Yuan 2012a]; the enzyme activity against polygalacturonic acid as 100%, r-PL D exhibits 91.7%, 47.3%, and 6.5% of the activity when pectin is methyl-esterified 34%, 70%, and 85%, respectively [Yuan 2012a]; polygalacturonic acid -> ? [Yuan 2012a]

Protein in Paenibacillus polymyxa KF-1: pel9A (E3E7F9) [Yuan 2019]; E3EEN8 [Zhao 2018]
Substrates and products in Paenibacillus polymyxa KF-1: citrus pectin -> ? (substrate preference for homogalacturonan type pectins vis-à-vis rhamnogalacturonan-I type pectins. The enzyme is active against water-soluble pectins isolated from different plants. PpPel9a shows higher activity on HG-type pectins compared with RG-I type pectins. Using HG-type pectins as substrate, PpPel9a is more active on de-esterified HG-type pectins than on esterified HG-type pectins. The molecular mass of citrus pectin (230200 Da) is reduced to 24000 Da upon degradation. The enzyme (PpPel9a) workes as an endo-pectate lyase, which acts primarily on the HG domain of citrus pectin) [Yuan 2019]; polygalacturonic acid -> ? [Yuan 2019]; pectin -> ? (the recombinant enzyme (PpPel10a) degrades citrus pectin, producing unsaturated mono- and oligogalacturonic acids. PpPel10a reduces the viscosity of polygalacturonate, and weight loss of ramie (Boehmeria nivea) fibers is observed after treatment with the enzyme alone (22.5%) or the enzyme in combination with alkali (26.3%)) [Zhao 2018]; polygalacturonate -> ? [Zhao 2018]

Protein in Dickeya chrysanthemi 3937: 3937 [Pissavin 1998, Roy 1999]
Substrates and products in Dickeya chrysanthemi 3937: pectin -> ? (with a low degree of methylation) [Pissavin 1998]; polygalacturonic acid -> unsaturated oligogalacturonate (with a low degree of methylation) [Pissavin 1998]; oligogalacturonate -> unsaturated digalacturonate (isoenzyme PelB and pelD show highest activity on hexagalacturonate and tetragalacturonate, respectively. Isoenzyme pelA, pelB and pelL are most active on the octamer; product: the preferential products formed are unsaturated dimer for isoenzyme PelD, unsaturated trimer for isoenzyme PelB, and unsaturated tetramer for isoenzyme PelI and PelL. For isoenzyme pelA, preferential products are dependent on the size of the oligogalacturonate) [Roy 1999]; polygalacturonic acid -> unsaturated oligogalacturonate (product: isoenzyme PelA, PelI and PelL release oligogalacturonates of different sizes, isoenzyme PelD, pelB release mostly unsaturated dimer and unsaturated trimer, respectively) [Roy 1999]

Protein in Bacillus pumilus BK2: studied in [Klu-Santner 2006, Payasi 2009]
Substrates and products in Bacillus pumilus BK2: esterified pectin -> unsaturated tetragalacturonic acid (affinity shows a maximum for intermediate esterified pectins and decreases over a value of 50% of esterification. The best substrate is 29.5% methylated pectin) [Klu-Santner 2006]; polygalacturonate -> unsaturated tetragalacturonic acid (the enzyme cleaves polygalacturonic acid via a beta-elimination mechanism) [Klu-Santner 2006]; citrus pectin -> unsaturated tetragalacturonate [Payasi 2009]; polygalacturonate -> unsaturated tetragalacturonate (pectate lyase cleaves the alpha-1,4 glycosidic bonds of polygalacturonate via a beta-elimination reaction) [Payasi 2009]

Protein in Fusarium verticillioides NCIM 1276: studied in [Niture 2008]
Substrates and products in Fusarium verticillioides NCIM 1276: digalacturonic acid -> ? [Niture 2008]; pectin -> ? [Niture 2008]; polygalacturonate -> unsaturated galacturonides [Niture 2008]; trigalacturonic acid -> ? [Niture 2008]

Protein in Malus domestica: studied in [Goulao 2008]
Source tissue in Malus domestica: fruit (transcript is detectable in fruit during ripening. MdPL1 exhibits higher expression before commercial maturity) [Goulao 2008]
Cloning in Malus domestica: expressed in Escherichia coli [Goulao 2008]
Names used in Malus domestica: MdPL1 [Goulao 2008]; pectate lyase [Goulao 2008]

Protein in Fragaria chiloensis: studied in [Figueroa 2008]
Source tissue in Fragaria chiloensis: fruit (the expression pattern of pectate lyase in Fragaria chiloensis reveal a gradual increment in the transcript level between stages 2 and 4, with a higher increment between stages 2 and 3 in Fragaria ananassa than in Fragaria chiloensis (stages 1 and 2 correspond to small, unripe and hard fruit, while stages 3 and 4 correspond to color-breaker and ripening fruit)) [Figueroa 2008]
Application in Fragaria chiloensis: molecular biology (the increase in expression of both pectate lyase correlates well with the decrease in firmness observed in the fruit) [Figueroa 2008]
Names used in Fragaria chiloensis: FcPL1 [Figueroa 2008]; pectate lyase [Figueroa 2008]

Protein in Pseudomonas marginalis: studied in [Payasi 2009]
Substrates and products in Pseudomonas marginalis: pectin -> ? [Payasi 2009]; polygalacturonate -> unsaturated oligogalacturonides (pectate lyase cleaves the alpha-1,4 glycosidic bonds of polygalacturonate via a beta-elimination reaction) [Payasi 2009]
Metals and ions in Pseudomonas marginalis: Ca2+ (optimum concentration at 1.0 mM) [Payasi 2009]
Names used in Pseudomonas marginalis: Pel [Payasi 2009]

Protein in Bacillus subtilis SO113: SO113 [Nasser 1990]; studied in [Payasi 2009]
Substrates and products in Bacillus subtilis SO113: pectin -> ? [Payasi 2009]; polygalacturonate -> unsaturated oligogalacturonides (pectate lyase cleaves the alpha-1,4 glycosidic bonds of polygalacturonate via a beta-elimination reaction) [Payasi 2009]

Protein in Pseudomonas syringae: pv. lachrymans, isoenzyme PelS [Bauer 1997]; pv. glycinea [Liao 2006]
Natural substrates and products in Pseudomonas syringae: the pectate lyase isoenzyme PelS appears to alter the final symptoms in infected cucumber cotyledons without contributing to pathogenicity or altering host range [Bauer 1997]
Cloning in Pseudomonas syringae: none of the 10 Pseudomonas syringae pv. glycinea strains examined exhibits pectolytic activity. The pectate lyase gene is detected in four out of four strains examined. The pel gene contains a single-base insertion, a double-base insertion, and an 18-bp deletion, which can lead to the synthesis of an inactive pectate lyase protein. The function of the protein can be restored by removing the unwanted base insertion and by filling in the 18-bp deletions by site-directed mutagenesis and expression in Escherichia coli [Liao 2006]

Protein in Aspergillus niger MIUG 16: studied in [Dinu 2007]
Substrates and products in Aspergillus niger MIUG 16: polygalacturonate -> ? (Pel I) [Dinu 2007]; polygalacturonate -> ? (Pel II) [Dinu 2007]; polygalacturonate -> ? (Pel III) [Dinu 2007]

Protein in Malus sp.: studied in [Manzocco 2009]
Source tissue in Malus sp.: fruit juice [Manzocco 2009]
Stability in Malus sp.: UV-C light blanching (13.8Wm-2UV-C light for 5 min at 4°C) allows to non-thermally increase the enzymatic stability of the surface of fresh-cut fruit and vegetables. [Manzocco 2009]
Names used in Malus sp.: pectic lyase [Manzocco 2009]

Protein in Bacillus pumilus DKS1: studied in [Basu 2009b]; pelB (B2ZFM0) (gene pelB) [Basu 2011]
Substrates and products in Bacillus pumilus DKS1: polygalacturonate -> unsaturated oligogalacturonides [Basu 2009b]; polygalacturonic acid -> ? (Arg235 is an essential catalytic residue) [Basu 2011]

Protein in Aspergillus luchuensis var. saitoi KBN 2022: studied in [Kamijo 2019]
Substrates and products in Aspergillus luchuensis var. saitoi KBN 2022: apple pectin -> unsaturated oligogalacturonides [Kamijo 2019]; citrus peel pectin -> unsaturated oligogalacturonides [Kamijo 2019]; polygalacturonate -> unsaturated trigalacturonic acid + unsaturated tetragalacturonic acid [Kamijo 2019]

Protein in Caldicellulosiruptor kronotskyensis DSM 18902: Calkro_0863 (E4SDD0) [Su 2015]
Substrates and products in Caldicellulosiruptor kronotskyensis DSM 18902: methylated pectin -> unsaturated oligogalacturonides + ? [Su 2015]; pectic biomass -> unsaturated oligo-galacturonides + ? [Su 2015]; polygalacturonate -> unsaturated oligogalacturonides [Su 2015]

Protein in Actinomadura keratinilytica Cpt20: studied in [Saoudi 2015]
Substrates and products in Actinomadura keratinilytica Cpt20: best substrate: low-esterified pectin [Saoudi 2015]; pectin -> unsaturated oligogalacturonides (32% esterification, best substrate. At 54% esterification, about 70% of the activity with pectin of 32% esterification) [Saoudi 2015]; polygalacturonate -> unsaturated oligogalacturonides (about 75% of the activity with pectin of 32% esterification) [Saoudi 2015]

Protein in Ralstonia solanacearum: studied in [Ofuya 1984]
Substrates and products in Ralstonia solanacearum: polypectate -> ? [Ofuya 1984]
pH optimum in Ralstonia solanacearum: 8.5-9 [Ofuya 1984]

Protein in Penicillium oxalicum: studied in [Ikotun 1984]
Substrates and products in Penicillium oxalicum: polypectate -> ? [Ikotun 1984]
pH optimum in Penicillium oxalicum: 8 [Ikotun 1984]

Protein in Clostridium beijerinckii / Clostridium butyricum: studied in [Nakajima 1999]
Natural substrates and products in Clostridium beijerinckii / Clostridium butyricum: the enzyme secreted by the bacterium into the human large intestine cooperatively digests pectic substances, producing mainly 4,5-unsaturated digalacturonic acid with the participation of the pectin methyltransferase [Nakajima 1999]
Localisation in Clostridium beijerinckii / Clostridium butyricum: extracellular [Nakajima 1999]

References:
[Kelly 1978] Kelly, C.T.; Fogarty, W.M. Production and properties of polygalacturonate lyase by an alkalophilic microorganism Bacillus sp. RK9 (1978), Can. J. Microbiol., 24, 1164-1172.
[Ofuya 1984] Ofuya, C.O. Physical properties of pectic polysaccharidases of Pseudomonas solanacearum from Nigeria (1984), Curr. Microbiol., 10, 141-146.
[Ikotun 1984] Ikotun, T. Isolation, purification and assay of the macerating enzyme produced by Penicillium oxalicum Curie and Thom (1984), Z. Allg. Mikrobiol., 24, 247-252.
[Barras 1987] Barras, F.; Thurn, K.K.; Chatterjee, A.K. Resolution of four pectate lyase structural genes of Erwinia chrysanthemi (EC16) and characterization of the enzymes produced in Escherichia coli (1987), Mol. Gen. Genet., 209, 319-325.
[Pissavin 1998] Pissavin, C.; Robert-Baudouy, J.; Hugouvieux-Cotte-Pattat, N. Biochemical characterization of the pectate lyase PelZ of Erwinia chrysanthemi 3937 (1998), Biochim. Biophys. Acta, 1383, 188-196.
[Roy 1999] Roy, C.; Kester, H.; Visser, J.; Shevchik, V.; Hugouvieux-Cotte-Pattat, N.; Robert-Baudouy, J.; Benen, J. Modes of action of five different endopectate lyases from Erwinia chrysanthemi 3937 [published erratum appears in J Bacteriol 1999 Sep;181(18):5889 (1999), J. Bacteriol., 181, 3705-3709.
[Nasser 1990] Nasser, W.; Chalet, F.; Robert-Baudouy, J. Purification and characterization of extracellular pectate lyase from Bacillus subtilis (1990), Biochimie, 72, 689-695.
[Bauer 1997] Bauer, D.W.; Collmer, A. Molecular cloning, characterization, and mutagenesis of a pel gene from Pseudomonas syringae pv. lachyrmans encoding a member of the Erwinia chrysanthemi pelADE family of pectate lyases (1997), Mol. Plant Microbe Interact., 10, 369-379.
[Doan 2000] Doan, C.N.; Caughron, M.K.; Myers, J.C.; Breakfield, N.W.; Oliver, R.L.; Yoder, M.D. Purification, crystallization and X-ray analysis of crystals of pectate lyase A from Erwinia chrysanthemi (2000), Acta Crystallogr. Sect. D, 56, 351-353.
[Thomas 2002] Thomas, L.M.; Doan, C.N.; Oliver, R.L.; Yoder, M.D. Structure of pectate lyase A: comparison to other isoforms (2002), Acta Crystallogr. Sect. D, 58, 1008-1015.
[Dehdashti 2003] Dehdashti, S.J.; Doan, C.N.; Chao, K.L.; Yoder, M.D. Effect of mutations in the T1.5 loop of pectate lyase A from Erwinia chrysanthemi EC16 (2003), Acta Crystallogr. Sect. D, 59, 1339-1342.
[Nakaniwa 2003] Nakaniwa, T.; Tada, T.; Ishii, K.; Takao, M.; Sakai, T.; Nishimura, K. Crystallization and preliminary X-ray analysis of a thermostable pectate lyase PL 47 from Bacillus sp. TS 47 (2003), Acta Crystallogr. Sect. D, 59, 341-342.
[Hurlbert 2000] Hurlbert, J.C.; Preston, J.F.3rd. Functional implications of the b-helical protein fold: Differences in chemical and thermal stabilities of Erwinia chrysanthemi EC16 pectate lyases B, C, and E (2000), Arch. Biochem. Biophys., 381, 264-272.
[Takao 2000] Takao, M.; Nakaniwa, T.; Yoshikawa, K.; Terashita, T.; Sakai, T. Purification and characterization of thermostable pectate lyase with protopectinase activity from thermophilic Bacillus sp. TS 47 (2000), Biosci. Biotechnol. Biochem., 64, 2360-2367.
[Nakajima 1999] Nakajima, N.; Ishihara, K.; Tanabe, M.; Matsubara, K.; Matsuura, Y. Degradation of pectic substances by two pectate lyases from a human intestinal bacterium, Clostridium butyricum-beijerinckii group (1999), J. Biosci. Bioeng., 88, 331-333.
[Klu-Santner 2006] Klu-Santner, B.G.; Schnitzhofer, W.; et.al. Purification and characterization of a new bioscouring pectate lyase from Bacillus pumilus BK2 (2006), J. Biotechnol., 121, 390-401.
[Paggi 2005] Paggi, R.A.; Rodriguez, C.; Fay, J.P. Growth and pectate-lyase activity of the ruminal bacterium Lachnospira multiparus in the presence of short-chain organic acids (2005), Lett. Appl. Microbiol., 41, 434-439.
[Gummadi 2006] Gummadi, S.N.; Kumar, D.S. Optimization of chemical and physical parameters affecting the activity of pectin lyase and pectate lyase from Debaryomyces nepalensis: a statistical approach (2006), Biochem. Eng. J., 30, 130-137.
[Liao 2006] Liao, C.H.; Fett, W.; Tzean, S.S.; Hoffman, G. Detection and sequence analysis of an altered pectate lyase gene in Pseudomonas syringae pv. glycinea and related bacteria (2006), Can. J. Microbiol., 52, 1051-1059.
[Dinu 2007] Dinu, D.; Nechifor, M.T.; Stoian, G.; Costache, M.; Dinischiotu, A. Enzymes with new biochemical properties in the pectinolytic complex produced by Aspergillus niger MIUG 16 (2007), J. Biotechnol., 131, 128-137.
[Niture 2008] Niture, S.K.; Kumar, A.R.; Parab, P.B.; Pant, A. Inactivation of polygalacturonase and pectate lyase produced by pH tolerant fungus Fusarium moniliforme NCIM 1276 in a liquid medium and in the host tissue (2008), Microbiol. Res., 163, 51-62.
[Palusa 2007] Palusa, S.G.; Golovkin, M.; Shin, S.B.; Richardson, D.N.; Reddy, A.S. Organ-specific, developmental, hormonal and stress regulation of expression of putative pectate lyase genes in Arabidopsis (2007), New Phytol., 174, 537-550.
[Gummadi 2008] Gummadi, S.N.; Kumar, D.S. Batch and fed batch production of pectin lyase and pectate lyase by novel strain Debaryomyces nepalensis in bioreactor (2008), Bioresour. Technol., 99, 874-881.
[Goulao 2008] Goulao, L.F.; Cosgrove, D.J.; Oliveira, C.M. Cloning, characterisation and expression analyses of cDNA clones encoding cell wall-modifying enzymes isolated from ripe apples (2008), Postharvest Biol. Technol., 48, 37-51.
[Figueroa 2008] Figueroa, C.R.; Pimentel, P.; Gaete-Eastman, C.; Moya, M.; Herrera, R.; Caligari, P.D.; Moya-Leon, M.A. Softening rate of the Chilean strawberry (Fragaria chiloensis) fruit reflects the expression of polygalacturonase and pectate lyase genes (2008), Postharvest Biol. Technol., 49, 210-220.
[Manzocco 2009] Manzocco, L.; Dri, A.; Quarta, B. Inactivation of pectic lyases by light exposure in model systems and fresh-cut apple (2009), Innov. Food Sci. Emerg. Technol., 10, 500-505.
[Li 2010] Li, G.; Rao, L.; Xue, Y.; Zhou, C.; Zhang, Y.; Ma, Y. Cloning, expression, and characterization of a highly active alkaline pectate lyase from alkaliphilic Bacillus sp. N16-5 (2010), J. Microbiol. Biotechnol., 20, 670-677.
[Basu 2009b] Basu, S.; Saha, M.N.; Chattopadhyay, D.; Chakrabarti, K. Degumming and characterization of ramie fibre using pectate lyase from immobilized Bacillus pumilus DKS1 (2009), Lett. Appl. Microbiol., 48, 593-597.
[Payasi 2009] Payasi, A.; Sanwal, R.; Sanwal, G. Microbial pectate lyases: Characterization and enzymological properties (2009), World J. Microbiol. Biotechnol., 25, 1-14.
[Basu 2011] Basu, S.; Roy, A.; Ghosh, A.; Bera, A.; Chattopadhyay, D.; Chakrabarti, K. Arg235 is an essential catalytic residue of Bacillus pumilus DKS1 pectate lyase to degum ramie fibre (2011), Biodegradation, 22, 153-161.
[Geric Stare 2011] Geric Stare, B.; Fouville, D.; ?irca, S.; Gallot, A.; Urek, G.; Grenier, E. Molecular variability and evolution of the pectate lyase (pel-2) parasitism gene in cyst nematodes parasitizing different solanaceous plants (2011), J. Mol. Evol., 72, 169-181.
[Ben-Daniel 2012] Ben-Daniel, B.H.; Bar-Zvi, D.; Tsror Lahkim, L. Pectate lyase affects pathogenicity in natural isolates of Colletotrichum coccodes and in pelA gene-disrupted and gene-overexpressing mutant lines (2012), Mol. Plant Pathol., 13, 187-197.
[Yuan 2012a] Yuan, P.; Meng, K.; Wang, Y.; Luo, H.; Shi, P.; Huang, H.; Tu, T.; Yang, P.; Yao, B. A low-temperature-active alkaline pectate lyase from Xanthomonas campestris ACCC 10048 with high activity over a wide pH range (2012), Appl. Biochem. Biotechnol., 168, 1489-1500.
[Zheng 2012] Zheng, Y.; Huang, C.H.; Liu, W.; Ko, T.P.; Xue, Y.; Zhou, C.; Guo, R.T.; Ma, Y. Crystal structure and substrate-binding mode of a novel pectate lyase from alkaliphilic Bacillus sp. N16-5 (2012), Biochem. Biophys. Res. Commun., 420, 269-274.
[Zhang 2013] Zhang, C.; Yao, J.; Zhou, C.; Mao, L.; Zhang, G.; Ma, Y. The alkaline pectate lyase PEL168 of Bacillus subtilis heterologously expressed in Pichia pastoris is more stable and efficient for degumming ramie fiber (2013), BMC Biotechnol., 13, 26.
[Wang 2018] Wang, X.; Lu, Z.; Xu, T.; Selvaraj, J.; Yi, L.; Zhang, G. Improving the specific activity and thermo-stability of alkaline pectate lyase from Bacillus subtilis 168 for bioscouring (2018), Biochem. Eng. J., 129, 74-83 .
[Ali 2015] Ali, S.; Sondergaard, C.R.; Teixeira, S.; Pickersgill, R.W. Structural insights into the loss of catalytic competence in pectate lyase activity at low pH (2015), FEBS Lett., 589, 3242-3246 .
[Kamijo 2019] Kamijo, J.; Sakai, K.; Suzuki, H.; Suzuki, K.; Kunitake, E.; Shimizu, M.; Kato, M. Identification and characterization of a thermostable pectate lyase from Aspergillus luchuensis var. saitoi (2019), Food Chem., 276, 503-510 .
[Su 2015] Su, H.; Qiu, W.; Kong, Q.; Mi, S.; Han, Y. Thermostable pectate lyase from Caldicellulosiruptor kronotskyensis provides an efficient addition for plant biomass deconstruction (2015), J. Mol. Catal. B, 121, 104-112 .
[Saoudi 2015] Saoudi, B.; Habbeche, A.; Kerouaz, B.; Haberra, S.; Ben Romdhane, Z.; Tichati, L.; Boudelaa, M.; Belghith, H.; Gargouri, A.; Ladjama, A. Purification and characterization of a new thermoalkaliphilic pectate lyase from Actinomadura keratinilytica Cpt20 (2015), Process Biochem., 50, 2259-2266 .
[Chakraborty 2015] Chakraborty, S.; Sharma, K.; Mukherjee, J.; Gupta, M.N.; Goyal, A. Structural modelling, substrate binding and stability studies of endopectate lyase (PL1B) of family 1 polysaccharide lyase from Clostridium thermocellum (2015), Protein Pept. Lett., 22, 557-568 .
[Yuan 2019] Yuan, Y.; Zhang, X.Y.; Zhao, Y.; Zhang, H.; Zhou, Y.F.; Gao, J. A novel PL9 pectate lyase from Paenibacillus polymyxa KF-1 Cloning, expression, and its application in pectin degradation (2019), Int. J. Mol. Sci., 20, 3060.
[Zhao 2018] Zhao, Y.; Yuan, Y.; Zhang, X.; Li, Y.; Li, Q.; Zhou, Y.; Gao, J. Screening of a novel polysaccharide lyase family 10 pectate lyase from Paenibacillus polymyxa KF-1 cloning, expression and characterization (2018), Molecules, 23, 2774.